FANCL (Fanconi anemia, complementation group L)
Signalling relations curated in SPIKE. Organism: Homo sapiens.

Member of: FANC(A-B-C-E-F-G-L-M) (complex)
Upstream: PCNA activates (+) the regulation of FANCI by FANCL, acting on FANCL [Geng 2010, PMID 20937699]
Upstream: PCNA activates (+) the regulation of FANCD2 by FANCL, acting on FANCL [Geng 2010, PMID 20937699]
Upstream: MHF activates (+) the regulation of FANCD2 by FANC(A-B-C-E-F-G-L-M) by indirect, acting on FANCL. Possibly by interaction with the FANCM subunit MHF indirectly contributes
to this process by stimulating recruitment of FANCM and
associated FA core complex to chromatin. [Singh 2010, PMID 20347429]
Upstream: ATR activates (+) the regulation of FANCD2 by FANCL, acting on FANCL [Andreassen 2004, PMID 15314022]
Upstream: ATR activates (+) the regulation of FANCD2 by FANC(A-B-C-E-F-G-L-M) by mrna stability, acting on FANCL [Andreassen 2004, PMID 15314022]
Upstream: FANCD2 activates (+) the regulation of FANCI by FANC(A-B-C-E-F-G-L-M) by physical interaction, acting on FANCL [Grompe 2007, PMID 17488615]
Upstream: FANCI activates (+) the regulation of FANCD2 by FANC(A-B-C-E-F-G-L-M) by physical interaction, acting on FANCL [Grompe 2007, PMID 17488615]
Downstream: FANCL activates (+) FANCD2 by ubiquitination [Takata 2009, PMID 19622405]
Downstream: FANCL activates (+) FANCI by ubiquitination [Takata 2009, PMID 19622405]
Interacts with: QKI (IP) [PMID 16713569]